NCRUPAR (Homo sapiens): relations recorded in Comparative Toxicogenomics Database

NCRUPAR is affected by aflatoxin B1 [PMID 27153756]; benzo[a]pyrene [PMID 27901495]; cisplatin [PMID 27392435]; valproic acid [PMID 29154799].